Organism: Homo sapiens
Source: DisGeNet, disease

Members (3):
- EXT1, EXT2, PTPN11

Category: Hereditary Multiple Exostoses